Aromatic Acid Breakdown in Escherichia coli O157:H7 str. EDL933
Subsystem of iZ_1308, a genome-scale metabolic model of Escherichia coli O157:H7 str. EDL933. It holds 1 reaction and 4 genes.

- Phenylacetic acid [extracellular space] <=> Phenylacetic acid [periplasm]. Phenylacetic acid transport via outer membrane porin, encoded by phoE or ompF or Z2333 or ompC. MetaNetX MNXR102320.

Genes: phoE, ompF, Z2333, ompC